Organism: Synechocystis sp. (strain ATCC 27184 / PCC 6803 / Kazusa)

Member: Apolipoprotein N-acyltransferase, gene lnt (slr0819), UniProt P74055, EC 2.3.1.269
  N-terminal S-1,2-diacyl-sn-glyceryl-L-cysteinyl-[lipoprotein] + a glycerophospholipid = N-acyl-S-1,2-diacyl-sn-glyceryl-L-cysteinyl-[lipoprotein] + a 2-acyl-sn-glycero-3-phospholipid + H(+) [RHEA:48228]
  Location: Cell inner membrane; Multi-pass membrane protein
  Evidence for the pathway: by sequence model

Pathway: lipoprotein biosynthesis (N-acyl transfer) (protein modification) in Synechocystis sp. (strain ATCC 27184 / PCC 6803 / Kazusa).
